Reaction: D-Glucose + dTTP <-> D-Glucose 6-phosphate + TDP (SABIO-RK)

Solanum chacoense: hexokinase (EC 2.7.1.1).
  - D-Glucose + dTTP => D-Glucose 6-phosphate + TDP; rate law Michaelis-Menten; recombinant; pH 8, 30 °C; Km(dTTP) 0.000231 M, kcat 1.42 s^-1, kcat/Km(dTTP) 6100 M^-1 s^-1, concentration(D-Glucose) 0.005 M